Model proposed for the coronavirus 5′-terminal double-stranded template switch-facilitating structure and pathway for the RdRp template switch in trans
5′-Proximal Hot Spot for an Inducible Positive-to-Negative-Strand Template Switch by Coronavirus RNA-Dependent RNA Polymerase . Hung-Yi Wu, et al. J Virol. 2007 Apr;81(7):3206-3215. PMC1866079, F6

Model proposed for the coronavirus 5′-terminal double-stranded template switch-facilitating structure and pathway for the RdRp template switch in trans. (A) Model for the putative double-stranded template switch-facilitating structure. Mapped acceptor hot spots (boxed) for template switches onto the bovine coronavirus genome and antigenome drawn as an open structure in the context of stem-loops I, II, and III as predicted and structure mapped in the positive strand (, ). In the negative strand, stem-loops II and III are predicted (), and stem-loop I is drawn as a near-mirror image of stem-loop I in the positive strand. The 65-nt leader and antileader sequences are shaded, the nucleotides making up the leader-associated intergenic core sequence (UCUAAAC) in the loop of stem-loop II are underlined, and the start codon for open reading frame 1 is boxed. It should be noted that the stem-loop I region for group 2 coronaviruses (represented here as nt 1 to 51 for BCoV) has recently been alternatively represented as two stem-loops by Kang et al. (). (B) Proposed model as redrawn from Zúñiga et al. () for positive-to-positive-strand template switching from donor to acceptor sites in cis during synthesis of negative-strand templates for sgmRNA synthesis. In this model, only the positive-strand viral genomic template is shown. The matching donor and acceptor regions are checkered. Base-paired regions between the positive-strand genome and nascent negative strand are indicated by vertical lines. The complete transcription complex with proteins and RNA is depicted by the shaded oval. (C) Proposed model as drawn by Wu et al. () for positive-to-positive-strand template switching in trans from a DI RNA donor to the viral genome acceptor. In this model, only the positive-strand templates are shown. (D) Proposed model for positive-to-negative-strand template switching in trans from a DI RNA donor to the viral antigenome acceptor (to explain the data in this report). In this model, both the full-length viral genome and antigenome templates are shown. The switch generates a chimeric ambisense product that is potentially longer than the viral genome. Note that in this model the 3′ terminus of the completed viral antigenome along with the 5′ terminus of the viral genome are components of the transcription complex.
